MNXR188954: UDP-D-glucuronate exchange

Reaction: UDP-alpha-D-glucuronate [side 1] = UDP-alpha-D-glucuronate [side 2]
Mass and charge balanced. Transport between compartments.

The same reaction in each source database:
- BiGG EX_udpglcur_e (UDP-D-glucuronate exchange): UDP-D-glucuronate [model boundary] = UDP-D-glucuronate [extracellular]
- BiGG UDPGLCURtex (UDP-D-glucuronate transport via diffusion (extracellular to periplasm)): UDP-D-glucuronate [periplasm] = UDP-D-glucuronate [extracellular]
- BiGG UDPGLCURtr (Transport of UDP-Glucuronate): UDP-D-glucuronate [cytosol] = UDP-D-glucuronate [extracellular]
- BiGG r2519 (Utilized transport): UDP-D-glucuronate [endoplasmic reticulum] = UDP-D-glucuronate [cytosol]
- ModelSEED rxn09352 (UDP-D-glucuronate transport via diffusion (extracellular to periplasm); UDP-D-glucuronate transport via diffusion; UDPGLCURtex): UDPglucuronate [inside] = UDPglucuronate [outside]
- ModelSEED rxn29911 (TRANS-RXNBWI-115630.ce.maizeexp.UDP-GLUCURONATE_UDP-GLUCURONATE; UDP-D-glucuronate transport via diffusion): UDPglucuronate [outside] = UDPglucuronate [inside]
- ModelSEED rxn32231 (TR_met1167_c_m; UDP-D-glucuronate transport via diffusion): UDPglucuronate [inside] = UDPglucuronate [outside]
- ModelSEED rxn32237 (TR_met1167_c_x; UDP-D-glucuronate transport via diffusion): UDPglucuronate [inside] = UDPglucuronate [outside]
- ModelSEED rxn38780 (TRANS-RXNBWI-115630.cg.maizeexp.UDP-GLUCURONATE_UDP-GLUCURONATE; UDP-D-glucuronate transport via diffusion): UDPglucuronate [inside] = UDPglucuronate [outside]
- VMH UDPGLCURtr: UDP-D-glucuronate [extracellular] => UDP-D-glucuronate [cytosol]
- VMH r2519: UDP-D-glucuronate [cytosol] => UDP-D-glucuronate [endoplasmic reticulum]
